Glycyrrhiza (JP19)
KEGG drug D04365
Also called: Powdered glycyrrhiza (JP19); Prepared glycyrrhiza (JP19); Licorice (NF); Liquorice; Glycyrrhizae radix; Glycyrrhizae radix praeparata

## Properties
Source: Glycyrrhiza uralensis, Glycyrrhiza glabra
Component: Glycyrrhizin, Glabric acid, Liquiritin, Liquiritigenin, Isoliquiritin, Isoliquiritigenin, Licoricidin, Glycyrol, Formononetin, Licoricone, Polyamine, 23-Hydroxyglycyrrhetic acid, 24-Hydroxyglycyrrhetic acid, Glycyrrhetinate, Glycyrretol, Liquiritic acid, Glabrolide, Deoxyglabrolide, Isoglabrolide, 21-alpha-Hydroxyisoglabrolide, Liquiridioic acid, Liquoric acid, Neoliquiritin, Rhamnoliquiritin, Neoisoliquiritin, Licuraside, Rhamnoisoliquiritin

## Efficacy
Antitussive, Anti-ulcerative, Expectorant

## Classification
Therapeutic category of drugs in Japan > 5  Crude drugs and Chinese medicine formulations > 51  Crude drugs > 510  Crude drugs > 5100  Crude drugs
Classification of Japanese OTC drugs > Agents for nervous and sensory systems > 01 Cold remedy (oral use)
Classification of Japanese OTC drugs > Agents for respiratory organs > 26 Antitussives and expectorants
Risk category of Japanese OTC drugs > Second-class OTC drugs > Crude drugs > Glycyrrhiza
Risk category of Japanese OTC drugs > Second-class OTC drugs > Crude drugs > Grilled licorice
Risk category of Japanese OTC drugs > Third-class OTC drugs > Crude drugs > Glycyrrhiza
Risk category of Japanese OTC drugs > Third-class OTC drugs > Crude drugs > Roasted glycyrrhiza
Traditional Chinese Medicine in Japan > Crude drugs > Stomachic and antidiarrheal drugs > Stomachic and antidiarrheal drugs
Traditional Chinese Medicine in Japan > Crude drugs > Drugs for Qi > Drugs for replenishing Qi
Traditional Chinese Medicine in Japan > Crude drugs > Drugs for pus discharge > Drugs for pus discharge
Traditional Chinese Medicine in Japan > Crude drugs > Drugs for external use > Drugs for external use
Crude drugs > Dicot plants: rosids > Fabaceae (pea family)
Drugs listed in the Japanese Pharmacopoeia > Crude drugs

## Comment
Fabaceae (pea family) Glycyrrhiza root and stolon
Major component: Glycyrrhizin
Therapeutic category: 5100
Product: D04365<JP>
Product (mixture): D08708<JP> D08710<JP>

## Cross-references
PubChem: 17398076
